Organism: Rhodopseudomonas palustris (strain BisA53)

Sub-pathway: UDP from UMP (UMPK route)
Step 1 of 1: Uridylate kinase, gene pyrH (RPE_2555), UniProt Q07NJ1, EC 2.7.4.22
  UMP + ATP = UDP + ADP [RHEA:24400]
  Regulation: Inhibited by UTP.
  Location: Cytoplasm
  Function: Catalyzes the reversible phosphorylation of UMP to UDP.
  Evidence for the pathway: by sequence model

Sub-pathway: CTP from UDP
Step 2 of 2: CTP synthase, gene pyrG (RPE_2595), UniProt Q07NF1, EC 6.3.4.2
  UTP + L-glutamine + ATP + H2O = CTP + L-glutamate + ADP + phosphate + 2 H(+) [RHEA:26426]
  L-glutamine + H2O = L-glutamate + NH4(+) [RHEA:15889]
  UTP + NH4(+) + ATP = CTP + ADP + phosphate + 2 H(+) [RHEA:16597]
  Regulation: Allosterically activated by GTP, when glutamine is the substrate; GTP has no effect on the reaction when ammonia is the substrate. The allosteric effector GTP functions by stabilizing the protein conformation that binds the tetrahedral intermediate(s) formed during glutamine hydrolysis. Inhibited by the product CTP, via allosteric rather than competitive inhibition.
  Function: Catalyzes the ATP-dependent amination of UTP to CTP with either L-glutamine or ammonia as the source of nitrogen. Regulates intracellular CTP levels through interactions with the four ribonucleotide triphosphates.
  Evidence for the pathway: by sequence model

Pathway: CTP biosynthesis via de novo pathway (pyrimidine metabolism) in Rhodopseudomonas palustris (strain BisA53).
